A compound

Properties
- Formula: C5H5NO2
- Exact mass: 111.0320
- Mol weight: 111.10

Reactions
- Oxygen + 6-Hydroxynicotinate + Reduced acceptor <=> this compound + CO2 + Acceptor + H2O (R00047, EC 1.14.99.-)
- this compound + Oxygen + H2O <=> Maleamate + Formate (R03204)
- 2-Hydroxypyridine + Reduced acceptor + Oxygen <=> this compound + Acceptor + H2O (R03206, EC 1.14.99.26)
- 6-Hydroxynicotinate + NADH + Oxygen + H+ <=> this compound + NAD+ + CO2 + H2O (R08764, EC 1.14.13.114)
- this compound + Oxygen <=> N-Formylmaleamic acid (R09125, EC 1.13.11.9)
- 6-Hydroxy-3-succinoylpyridine + 2 NADH + 2 H+ + Oxygen <=> this compound + Succinate semialdehyde + 2 NAD+ + H2O (R09472, EC 1.14.13.163)

Pathways
- Nicotinate and nicotinamide metabolism (map00760)
- Metabolic pathways (map01100)
- Microbial metabolism in diverse environments (map01120)

Modules
- Nicotinate degradation, nicotinate => fumarate (M00622)
- Nicotine degradation, pyrrolidine pathway, nicotine => succinate semialdehyde (M00811)

This compound is 2,5-Dihydroxypyridine.
KEGG compound C01059

Cross-references
- CAS: 5154-01-8
- PubChem: 4298
- ChEBI: 16364
- PDB-CCD: G6C[PDBj]
- NIKKAJI: J356.061I
